(+)-7-epi-12-oxojasmonoyl-L-isoleucine (cpd35511) in ModelSEED biochemistry

formula C18H26NO5, charge -1, mass 336.407; SMILES CC[C@H](C)[C@H](NC(=O)C[C@H]1CCC(=O)[C@H]1C/C=C\CC=O)C(=O)[O-]; InChIKey BLZRWMJJRGXFHK-RAJZRIHCSA-M

Synonyms: (+)-7-iso-12-oxojasmonoyl-L-isoleucine; (3R, 7S)-12-oxojasmonoyl-L-isoleucine; (3R, 7S)-12-oxojasmonoyl-isoleucine; (3R, 7S)-12CHO-JA-Ile

MetaCyc CPD-19811

Formed in:
- O2 + Reduced flavin + (3R, 7S)-12-OH-JA-Ile <=> 2 H2O + H+ + Flavin + (+)-7-epi-12-oxojasmonoyl-L-isoleucine (rxn41043)
Consumed in:
- O2 + Reduced flavin + (+)-7-epi-12-oxojasmonoyl-L-isoleucine <=> H2O + 2 H+ + Flavin + (+)-7-epi-12-hydroxy-12-oxojasmonoyl-L-isoleucine (rxn42509)